Drug: Dimepheptanol (INN)
KEGG drug D12673

## Properties
  Formula: C21H29NO
  Exact mass: 311.2249
  Mol weight: 311.4611

## Efficacy
  Analgesic (narcotic)

## Class
  Analgesic
  DG01984  Opioid analgesics

## Classification
  Drug groups > Analgesic > DG01984  Opioid analgesics
  Narcotics and psychotropics in Japan [br08308.html] > Narcotics by Control Act Article 2 Table 1 (74 substances)

## Cross-references
  CAS: 545-90-4
